Tetrachlorodibenzodioxin
Cavia porcellus, Comparative Toxicogenomics Database, MeSH D013749

Tetrachlorodibenzodioxin results in decreased expression of mRNA:
- ACACA, CEBPA, CEBPB, CEBPG, HMGCS1, PPARG, RXRA (PMID 18336851)

Tetrachlorodibenzodioxin results in decreased expression of protein:
- ACACA, HMGCS1 (PMID 18336851)

Tetrachlorodibenzodioxin results in increased expression of mRNA:
- CYP1A1, CYP1A2 (PMID 15155550)

Tetrachlorodibenzodioxin results in increased expression of protein:
- CYP1A1, CYP1A2 (PMID 15155550)

Tetrachlorodibenzodioxin binds to protein:
- AHR (PMID 17431010)

Tetrachlorodibenzodioxin results in increased activity of protein:
- AHR (PMID 24136190)

Tetrachlorodibenzodioxin results in increased expression of protein modified form:
- AHR (PMID 20634293)

Tetrachlorodibenzodioxin affects the activity of mRNA:
- LDLR (PMID 18336851)

Tetrachlorodibenzodioxin affects the expression of mRNA:
- LDLR (PMID 18336851)

Tetrachlorodibenzodioxin affects the expression of protein:
- LDLR (PMID 18336851)

Interactions in context:
- 2-methyl-2H-pyrazole-3-carboxylic acid (2-methyl-4-o-tolylazophenyl)amide inhibits the reaction [Tetrachlorodibenzodioxin binds to and results in increased activity of AHR protein] (PMID 20634293)
- 2-methyl-2H-pyrazole-3-carboxylic acid (2-methyl-4-o-tolylazophenyl)amide inhibits the reaction [Tetrachlorodibenzodioxin results in increased expression of AHR protein modified form] (PMID 20634293)
- 3',5'-dimethoxyflavone inhibits the reaction [Tetrachlorodibenzodioxin results in increased activity of AHR protein] (PMID 12644593)
- 3'-dimethylaminoflavone inhibits the reaction [Tetrachlorodibenzodioxin results in increased activity of AHR protein] (PMID 12644593)
- 3'-methoxy-4'-nitroflavone affects the reaction [Tetrachlorodibenzodioxin results in increased activity of [AHR protein binds to ARNT protein]] (PMID 12644593)
- 3'-methoxy-4'-nitroflavone inhibits the reaction [Tetrachlorodibenzodioxin binds to and results in increased activity of AHR protein] (PMID 12644593)
- [4,7-phenanthroline binds to and results in decreased activity of AHR protein] which results in decreased susceptibility to Tetrachlorodibenzodioxin (PMID 9176739)
- 6,2',4'-trimethoxyflavone inhibits the reaction [Tetrachlorodibenzodioxin results in increased activity of AHR protein] (PMID 20634293)
- 6,2',4'-trimethoxyflavone inhibits the reaction [Tetrachlorodibenzodioxin results in increased expression of AHR protein modified form] (PMID 20634293)
- AHR protein promotes the reaction [Tetrachlorodibenzodioxin results in increased expression of CYP1A1 mRNA] (PMID 15155550)
- AHR protein promotes the reaction [Tetrachlorodibenzodioxin results in increased expression of CYP1A2 mRNA] (PMID 15155550)
- [alpha-naphthoflavone binds to and results in decreased activity of AHR protein] which results in decreased susceptibility to Tetrachlorodibenzodioxin (PMID 9176739)
- alpha-naphthoflavone inhibits the reaction [Tetrachlorodibenzodioxin results in increased activity of AHR protein] (PMID 12644593)
- Benzoflavones inhibits the reaction [Tetrachlorodibenzodioxin results in increased activity of AHR protein] (PMID 12644593)
- Carbaryl inhibits the reaction [Tetrachlorodibenzodioxin binds to AHR protein] (PMID 17431010, 9853009)
- Diuron inhibits the reaction [Tetrachlorodibenzodioxin binds to and results in increased activity of AHR protein] (PMID 16788953)
- Harmaline inhibits the reaction [Tetrachlorodibenzodioxin binds to AHR protein] (PMID 22037238)
- Harmaline inhibits the reaction [Tetrachlorodibenzodioxin promotes the reaction [AHR protein binds to ARNT protein]] (PMID 22037238)
- Harmaline inhibits the reaction [Tetrachlorodibenzodioxin results in increased activity of AHR protein] (PMID 22037238)
- harmalol inhibits the reaction [Tetrachlorodibenzodioxin promotes the reaction [AHR protein binds to ARNT protein]] (PMID 22037238)
- harmalol inhibits the reaction [Tetrachlorodibenzodioxin results in increased activity of AHR protein] (PMID 22037238)
- Harmine inhibits the reaction [Tetrachlorodibenzodioxin binds to AHR protein] (PMID 22001777)
- Harmine inhibits the reaction [Tetrachlorodibenzodioxin results in increased activity of [AHR protein binds to ARNT protein]] (PMID 22001777)
- harmol inhibits the reaction [Tetrachlorodibenzodioxin binds to AHR protein] (PMID 22001777)
- harmol inhibits the reaction [Tetrachlorodibenzodioxin results in increased activity of [AHR protein binds to ARNT protein]] (PMID 22001777)
- Ketoconazole inhibits the reaction [Tetrachlorodibenzodioxin binds to AHR protein] (PMID 25000292)
- pelargonidin inhibits the reaction [Tetrachlorodibenzodioxin binds to AHR protein] (PMID 23419638)
- Phenylurea Compounds analog inhibits the reaction [Tetrachlorodibenzodioxin binds to and results in increased activity of AHR protein] (PMID 16788953)
- Primaquine inhibits the reaction [Tetrachlorodibenzodioxin binds to AHR protein] (PMID 17431010)
- SB 203580 inhibits the reaction [Tetrachlorodibenzodioxin binds to AHR protein] (PMID 21732638)
- Tetrachlorodibenzodioxin affects the localization of and results in increased activity of AHR protein (PMID 23288144)
- Tetrachlorodibenzodioxin binds to and results in increased activity of AHR protein (PMID 12644593, 15099731, 16788953)
- [Tetrachlorodibenzodioxin binds to and results in increased activity of AHR protein] results in increased activity of [AHR protein binds to ARNT protein] (PMID 17283379)
- Tetrachlorodibenzodioxin promotes the reaction [AHR protein binds to ARNT protein] (PMID 22037238, 23288144)
- Tetrachlorodibenzodioxin results in increased activity of [AHR protein binds to ARNT protein] (PMID 12644593, 22001777)
- [Tetrachlorodibenzodioxin results in increased activity of AHR protein] which results in decreased transport of Glucose (PMID 9176739)
- [Tetrachlorodibenzodioxin results in increased activity of AHR protein] which results in decreased uptake of Dehydroascorbic Acid (PMID 9176739)
- Tetrachlorodibenzodioxin results in increased activity of [SRC protein binds to AHR protein] (PMID 8937476)
- Thiabendazole inhibits the reaction [Tetrachlorodibenzodioxin binds to AHR protein] (PMID 17431010)
- Tetrachlorodibenzodioxin inhibits the reaction [Cholesterol, LDL binds to LDLR protein] (PMID 6322751)
- alpha-naphthoflavone inhibits the reaction [Tetrachlorodibenzodioxin results in increased activity of SRC protein] (PMID 8937476)
- Tetrachlorodibenzodioxin results in increased phosphorylation of and results in increased activity of SRC protein (PMID 8937476)

Effects on cell and tissue processes:
- Tetrachlorodibenzodioxin results in increased membrane lipid catabolic process, in Microsomes, Liver (PMID 6661579)
- Tetrachlorodibenzodioxin results in decreased regulation of organ growth, in Liver (PMID 6661579)
